Curated chemical-gene interactions, Comparative Toxicogenomics Database (part 5 of 12)
Organism: Mus musculus

- the compound inhibits the reaction [Lipopolysaccharides results in increased expression of IL6 mRNA] (PMID 20188786, 20712904, 22698256)
- the compound inhibits the reaction [Lipopolysaccharides results in increased expression of IL6 protein] (PMID 20188786, 20712904)
- the compound inhibits the reaction [Lipopolysaccharides results in increased secretion of IL6 protein] (PMID 22118570, 23973301, 24771768)
- the compound inhibits the reaction [[Methionine deficiency co-treated with Choline deficiency] results in increased expression of IL6 protein] (PMID 30745416)
- the compound inhibits the reaction [Morphine results in increased expression of IL6 protein] (PMID 24756886)
- the compound inhibits the reaction [Rotenone results in increased expression of IL6 mRNA] (PMID 34391968)
- the compound inhibits the reaction [Smoke analog results in increased expression of and results in increased secretion of IL6 protein] (PMID 24957013)
- the compound inhibits the reaction [[sodium arsenate results in increased abundance of Arsenic] which results in increased expression of IL6 protein] (PMID 37759824)
- the compound inhibits the reaction [stearic acid results in increased expression of IL6 mRNA] (PMID 17374693)
- the compound inhibits the reaction [Streptozocin results in increased expression of IL6 protein] (PMID 39719253)
- the compound inhibits the reaction [[Tetradecanoylphorbol Acetate co-treated with 9,10-Dimethyl-1,2-benzanthracene] results in increased expression of IL6 mRNA] (PMID 23835587)
- the compound inhibits the reaction [TNF protein results in increased expression of IL6 mRNA] (PMID 17967414, 18549505)
- the compound inhibits the reaction [TNF protein results in increased expression of IL6 protein] (PMID 22069489)
- the compound inhibits the reaction [TNF protein results in increased secretion of IL6 protein] (PMID 17967414)
- the compound promotes the reaction [Acetaminophen results in increased expression of IL6 mRNA] (PMID 19014921)
- the compound results in decreased expression of and results in decreased secretion of IL6 protein (PMID 17630201)
- SIRT1 protein promotes the reaction [the compound inhibits the reaction [Streptozocin results in increased expression of IL6 protein]] (PMID 39719253)
- SIRT1 protein promotes the reaction [the compound inhibits the reaction [TNF protein results in increased expression of IL6 protein]] (PMID 22069489)
- tin protoporphyrin IX inhibits the reaction [the compound inhibits the reaction [lipopolysaccharide, E coli O55-B5 results in increased expression of IL6 mRNA]] (PMID 24041027)
- the compound inhibits the reaction [titanium dioxide results in increased expression of ILDR2 mRNA] (PMID 31298478)
- the compound inhibits the reaction [3,4,3',4'-tetrachlorobiphenyl inhibits the reaction [INS protein results in increased uptake of Glucose]] (PMID 24231106)
- the compound inhibits the reaction [3,4,3',4'-tetrachlorobiphenyl results in decreased susceptibility to INS protein] (PMID 24231106)
- the compound inhibits the reaction [Acrolein inhibits the reaction [Glucose results in increased secretion of INS1 protein]] (PMID 34813903)
- the compound inhibits the reaction [Streptozocin results in decreased secretion of INS1 protein] (PMID 26700463)
- the compound binds to and results in decreased phosphorylation of and results in decreased activity of INSR protein (PMID 22935344)
- the compound inhibits the reaction [Aluminum Chloride results in increased expression of IRF1 protein] (PMID 35156769)
- the compound inhibits the reaction [titanium dioxide results in increased expression of IRF2BP2 mRNA] (PMID 31298478)
- the compound inhibits the reaction [Lipopolysaccharides results in increased phosphorylation of and results in increased activity of IRF3 protein] (PMID 16116226)
- the compound inhibits the reaction [TBK1 protein results in increased activity of IRF3 protein] (PMID 16678799)
- the compound inhibits the reaction [TBK1 protein results in increased phosphorylation of IRF3 protein] (PMID 16116226)
- the compound inhibits the reaction [Aluminum Chloride results in increased expression of IRF8 mRNA] (PMID 35156769)
- the compound inhibits the reaction [IRS2 gene mutant form results in increased activity of PTPN1 protein] (PMID 20028942)
- the compound inhibits the reaction [IRS2 gene mutant form results in increased expression of PTPN1 mRNA] (PMID 20028942, 25808216)
- the compound inhibits the reaction [IRS2 gene mutant form results in increased expression of PTPN1 protein] (PMID 25808216)
- the compound promotes the reaction [Lipopolysaccharides results in increased phosphorylation of JAK1 protein] (PMID 25576658)
- [the compound co-treated with alpha-cyano-(3,4-dihydroxy)-N-benzylcinnamide] inhibits the reaction [LEP protein results in increased phosphorylation of JAK2 protein] (PMID 31881177)
- the compound inhibits the reaction [Arginine results in increased expression of JAK2 protein] (PMID 34423886)
- the compound inhibits the reaction [Ceruletide results in increased expression of JAK2 protein] (PMID 34423886)
- the compound inhibits the reaction [Dextran Sulfate results in increased phosphorylation of JAK2 protein] (PMID 38437956)
- the compound inhibits the reaction [Dietary Fats results in increased phosphorylation of JAK2 protein] (PMID 31881177)
- the compound inhibits the reaction [LEP protein results in increased phosphorylation of JAK2 protein] (PMID 31881177)
- [Glucaric Acid co-treated with the compound] inhibits the reaction [[Tetradecanoylphorbol Acetate co-treated with 9,10-Dimethyl-1,2-benzanthracene] results in increased expression of JUN protein] (PMID 23835587)
- the compound inhibits the reaction [4-hydroxy-2-nonenal results in increased activity of [JUN protein binds to JUN protein]] (PMID 16322078)
- the compound inhibits the reaction [4-hydroxy-2-nonenal results in increased expression of and results in increased phosphorylation of JUN protein] (PMID 16322078, 17263905)
- the compound inhibits the reaction [[Tetradecanoylphorbol Acetate co-treated with 9,10-Dimethyl-1,2-benzanthracene] results in increased expression of JUN protein] (PMID 23835587)
- the compound inhibits the reaction [Tetradecanoylphorbol Acetate results in increased activity of JUN protein] (PMID 18551458)
- the compound inhibits the reaction [Tetradecanoylphorbol Acetate results in increased expression of JUN] (PMID 26100520)
- the compound promotes the reaction [Ursolic Acid inhibits the reaction [Tetradecanoylphorbol Acetate results in increased expression of JUN]] (PMID 26100520)
- SIRT1 gene mutant form inhibits the reaction [the compound results in decreased acetylation of JUN protein] (PMID 24073240)
- Ursolic Acid promotes the reaction [the compound inhibits the reaction [Tetradecanoylphorbol Acetate results in increased expression of JUN]] (PMID 26100520)
- KCNJ11 protein affects the susceptibility to the compound (PMID 24498880)
- the compound inhibits the reaction [Rotenone results in increased expression of KEAP1 protein] (PMID 34391968)
- the compound inhibits the reaction [titanium dioxide results in decreased expression of KEG1 mRNA] (PMID 31298478)
- [Dietary Fats co-treated with the compound] results in increased expression of KLF2 mRNA (PMID 29197120)
- [bisphenol A co-treated with the compound co-treated with Corn Oil] results in increased expression of LCAT mRNA (PMID 36432690)
- the compound inhibits the reaction [[sodium arsenate results in increased abundance of Arsenic] which results in increased expression of LCAT mRNA] (PMID 37759824)
- alpha-cyano-(3,4-dihydroxy)-N-benzylcinnamide promotes the reaction [the compound inhibits the reaction [LEP protein results in increased expression of MMP13 protein]] (PMID 31881177)
- [Dietary Fats co-treated with the compound] results in increased expression of LEP mRNA (PMID 29197120)
- [the compound co-treated with alpha-cyano-(3,4-dihydroxy)-N-benzylcinnamide] inhibits the reaction [LEP protein results in increased expression of SOCS3 protein] (PMID 31881177)
- the compound inhibits the reaction [Dietary Fats results in increased expression of LEP mRNA] (PMID 31881177)
- the compound inhibits the reaction [Dietary Fats results in increased expression of LEP protein] (PMID 31881177)
- the compound inhibits the reaction [LEP protein results in increased expression of MMP13 protein] (PMID 31881177)
- the compound inhibits the reaction [LEP protein results in increased expression of SOCS3 protein] (PMID 31881177)
- the compound inhibits the reaction [LEP protein results in increased phosphorylation of STAT3 protein] (PMID 31881177)
- the compound promotes the reaction [alpha-cyano-(3,4-dihydroxy)-N-benzylcinnamide inhibits the reaction [LEP protein results in increased phosphorylation of STAT3 protein]] (PMID 31881177)
- the compound inhibits the reaction [Dietary Fats results in increased expression of LEPR mRNA] (PMID 31881177)
- the compound inhibits the reaction [Dietary Fats results in increased expression of LEPR protein] (PMID 31881177)
- the compound inhibits the reaction [LEPR gene mutant form results in decreased susceptibility to Acetylcholine] (PMID 19478208)
- the compound inhibits the reaction [LEPR gene mutant form results in increased abundance of Superoxides] (PMID 19478208)
- the compound results in increased expression of and results in increased phosphorylation of LIPE protein (PMID 25140191)
- the compound inhibits the reaction [Carbon Tetrachloride results in decreased expression of LPIN1 protein] (PMID 27345520)
- the compound inhibits the reaction [Dietary Fats affects the expression of LY6D mRNA] (PMID 17086191)
- [[Clorgyline results in decreased activity of MAOA protein] co-treated with [Pargyline results in decreased activity of MAOB protein]] inhibits the reaction [the compound promotes the reaction [Cocaine results in increased phosphorylation of PPP1R1B protein]] (PMID 23499958)
- [the compound co-treated with piperine] results in decreased activity of MAOA protein (PMID 23943324)
- the compound promotes the reaction [Ethanol results in increased expression of MAP1LC3B mRNA] (PMID 24095927)
- the compound inhibits the reaction [Dinoprost results in increased phosphorylation of MAP2K1 protein] (PMID 24333336)
- the compound inhibits the reaction [Dinoprost results in increased phosphorylation of MAP2K2 protein] (PMID 24333336)
- the compound inhibits the reaction [Glucose results in increased expression of MAP3K1 mRNA] (PMID 24659233)
- the compound inhibits the reaction [Glucose results in increased expression of MAP3K4 mRNA] (PMID 24659233)
- 2-(2-amino-3-methoxyphenyl)-4H-1-benzopyran-4-one inhibits the reaction [the compound results in increased phosphorylation of and results in increased activity of MAPK1 protein] (PMID 11245472)
- MAPK1 protein promotes the reaction [the compound results in increased phosphorylation of and results in increased activity of TRP53 protein] (PMID 11245472)
- the compound inhibits the reaction [4-hydroxy-2-nonenal results in decreased phosphorylation of and results in decreased activity of MAPK1 protein] (PMID 16322078)
- the compound inhibits the reaction [Cadmium results in increased phosphorylation of MAPK1 protein] (PMID 28286268)
- the compound inhibits the reaction [Dextran Sulfate results in increased activity of MAPK1 protein] (PMID 20155626)
- the compound inhibits the reaction [Dinoprostone results in increased phosphorylation of MAPK1 protein] (PMID 25234201)
- the compound inhibits the reaction [Dinoprost results in increased phosphorylation of MAPK1 protein] (PMID 24333336)
- the compound inhibits the reaction [Lipopolysaccharides results in increased phosphorylation of MAPK1 protein] (PMID 22363816, 22952890)
- the compound inhibits the reaction [[Oxygen deficiency co-treated with Glucose deficiency] results in increased phosphorylation of MAPK1 protein] (PMID 24682241)
- the compound inhibits the reaction [Tetradecanoylphorbol Acetate results in increased phosphorylation of MAPK1 protein] (PMID 16474181)
- the compound promotes the reaction [alpha-MSH results in increased phosphorylation of MAPK1 protein] (PMID 29486182)
- the compound promotes the reaction [Cocaine results in increased phosphorylation of MAPK1 protein] (PMID 23499958)
- the compound promotes the reaction [MAPK1 protein binds to TRP53 protein] (PMID 11245472)
- the compound results in increased phosphorylation of and results in increased activity of MAPK1 protein (PMID 11245472)
- [Sirolimus results in decreased activity of MTOR protein] inhibits the reaction [the compound inhibits the reaction [Lipopolysaccharides results in increased phosphorylation of MAPK1 protein]] (PMID 22363816)
- Wortmannin inhibits the reaction [the compound inhibits the reaction [Lipopolysaccharides results in increased phosphorylation of MAPK1 protein]] (PMID 22952890)
- [the compound co-treated with Glucose] results in decreased expression of MAPK14 mRNA (PMID 24659233)
- the compound inhibits the reaction [4-hydroxy-2-nonenal results in increased phosphorylation of and results in increased activity of MAPK14 protein] (PMID 16322078)
- 2-(2-amino-3-methoxyphenyl)-4H-1-benzopyran-4-one inhibits the reaction [the compound results in increased phosphorylation of and results in increased activity of MAPK3 protein] (PMID 11245472)
- MAPK3 protein promotes the reaction [the compound results in increased phosphorylation of and results in increased activity of TRP53 protein] (PMID 11245472)
- the compound inhibits the reaction [4-hydroxy-2-nonenal results in decreased phosphorylation of and results in decreased activity of MAPK3 protein] (PMID 16322078)
- the compound inhibits the reaction [Cadmium results in increased phosphorylation of MAPK3 protein] (PMID 28286268)
- the compound inhibits the reaction [Dextran Sulfate results in increased activity of MAPK3 protein] (PMID 20155626)
- the compound inhibits the reaction [Dinoprostone results in increased phosphorylation of MAPK3 protein] (PMID 25234201)
- the compound inhibits the reaction [Dinoprost results in increased phosphorylation of MAPK3 protein] (PMID 24333336)
- the compound inhibits the reaction [Lipopolysaccharides results in increased phosphorylation of MAPK3 protein] (PMID 22363816, 22952890)
- the compound inhibits the reaction [[Oxygen deficiency co-treated with Glucose deficiency] results in increased phosphorylation of MAPK3 protein] (PMID 24682241)
- the compound inhibits the reaction [Tetradecanoylphorbol Acetate results in increased phosphorylation of MAPK3 protein] (PMID 16474181)
- the compound promotes the reaction [alpha-MSH results in increased phosphorylation of MAPK3 protein] (PMID 29486182)
- the compound promotes the reaction [MAPK3 protein binds to TRP53 protein] (PMID 11245472)
- the compound results in increased phosphorylation of and results in increased activity of MAPK3 protein (PMID 11245472)
- [Sirolimus results in decreased activity of MTOR protein] inhibits the reaction [the compound inhibits the reaction [Lipopolysaccharides results in increased phosphorylation of MAPK3 protein]] (PMID 22363816)
- Wortmannin inhibits the reaction [the compound inhibits the reaction [Lipopolysaccharides results in increased phosphorylation of MAPK3 protein]] (PMID 22952890)
- the compound inhibits the reaction [4-hydroxy-2-nonenal results in increased phosphorylation of and results in increased activity of MAPK8 protein] (PMID 16322078)
- the compound inhibits the reaction [Acetaminophen results in increased phosphorylation of MAPK8 protein] (PMID 25956474)
- the compound inhibits the reaction [Dinoprost results in increased phosphorylation of MAPK8 protein] (PMID 24333336)
- the compound inhibits the reaction [Excitatory Amino Acid Agents results in increased phosphorylation of and results in increased activity of MAPK8 protein] (PMID 20542495)
- [the compound results in increased activity of MAPK8 protein] which results in increased phosphorylation of and results in increased activity of TRP53 protein (PMID 11933078)
- the compound inhibits the reaction [Acetaminophen results in increased phosphorylation of MAPK9 protein] (PMID 25956474)
- the compound inhibits the reaction [Dinoprost results in increased phosphorylation of MAPK9 protein] (PMID 24333336)
- the compound inhibits the reaction [Excitatory Amino Acid Agents results in increased phosphorylation of and results in increased activity of MAPK9 protein] (PMID 20542495)
- [the compound results in increased activity of MAPK9 protein] which results in increased phosphorylation of and results in increased activity of TRP53 protein (PMID 11933078)
- the compound affects the acetylation of and affects the phosphorylation of MAPT protein (PMID 24254769)
- the compound inhibits the reaction [lipopolysaccharide, Escherichia coli O111 B4 results in decreased expression of MC2R protein] (PMID 27052214)
- [the compound results in increased phosphorylation of TRP53 protein] inhibits the reaction [TRP53 protein binds to MDM2 protein] (PMID 11245472)
- [the compound co-treated with Doxorubicin] results in increased expression of MFN1 protein (PMID 23695218)
- 6-chloro-2,3,4,9-tetrahydro-1H-carbazole-1-carboxamide inhibits the reaction [the compound inhibits the reaction [manganese chloride results in decreased expression of MFN2 protein]] (PMID 34738708)
- dorsomorphin inhibits the reaction [the compound results in increased expression of MFN2 mRNA] (PMID 17438283)
- [the compound co-treated with Doxorubicin] results in increased expression of MFN2 protein (PMID 23695218)
- the compound inhibits the reaction [manganese chloride results in decreased expression of MFN2 protein] (PMID 34738708)
- MIR137 mRNA affects the reaction [the compound results in increased expression of NGFR mRNA] (PMID 25505154)
- [MIR34A mRNA results in decreased expression of SIRT1 protein] which results in decreased susceptibility to the compound (PMID 24073240)
- MIR34A mRNA results in decreased susceptibility to the compound (PMID 24073240)
- the compound inhibits the reaction [MIR34A mRNA inhibits the reaction [NAMPT protein results in increased chemical synthesis of NAD]] (PMID 23834033)
- the compound inhibits the reaction [MIR34A mRNA results in decreased abundance of NAD] (PMID 23834033)
- the compound inhibits the reaction [alpha-MSH results in increased expression of MITF protein] (PMID 29486182)
- [Hyaluronic Acid co-treated with the compound] results in decreased expression of MMP1 mRNA (PMID 23595953)
- [Hyaluronic Acid co-treated with the compound] results in decreased expression of MMP13 mRNA (PMID 23595953)
- the compound inhibits the reaction [Dietary Fats results in increased expression of MMP13 mRNA] (PMID 31881177)
- the compound inhibits the reaction [Dietary Fats results in increased expression of MMP13 protein] (PMID 31881177)
- the compound inhibits the reaction [Calcium Chloride results in increased activity of MMP2 protein] (PMID 21530968)
- the compound inhibits the reaction [Glucose results in increased activity of MMP2 protein] (PMID 24659233)
- [Hyaluronic Acid co-treated with the compound] results in decreased expression of MMP3 mRNA (PMID 23595953)
- [the compound co-treated with Glucose] results in decreased activity of MMP9 protein (PMID 24659233)
- the compound inhibits the reaction [Aluminum Chloride results in increased expression of MMP9 mRNA] (PMID 35156769)
- the compound inhibits the reaction [Aluminum Chloride results in increased expression of MMP9 protein] (PMID 35156769)
- the compound inhibits the reaction [Calcium Chloride results in increased activity of MMP9 protein] (PMID 21530968)
- the compound inhibits the reaction [Croton Oil results in increased expression of MMP9 protein] (PMID 14515793)
- the compound inhibits the reaction [[Oxygen deficiency co-treated with Glucose deficiency] results in increased expression of MMP9 mRNA] (PMID 24682241)
- the compound inhibits the reaction [[Oxygen deficiency co-treated with Glucose deficiency] results in increased expression of MMP9 protein] (PMID 24682241)
- the compound inhibits the reaction [Sodium Fluoride results in decreased expression of MMP9 protein] (PMID 36063856)
- the compound inhibits the reaction [Tetradecanoylphorbol Acetate results in increased expression of and results in increased activity of MMP9 protein] (PMID 14515793)
- the compound inhibits the reaction [TNF protein results in increased expression of MMP9 protein] (PMID 22069489)
- the compound results in decreased expression of and results in decreased activity of MMP9 protein (PMID 16321402)
- SIRT1 protein promotes the reaction [the compound inhibits the reaction [TNF protein results in increased expression of MMP9 protein]] (PMID 22069489)
- the compound affects the reaction [MPO protein affects the susceptibility to Rotenone] (PMID 23593274)
- [the compound co-treated with Tetracyclines] inhibits the reaction [Paraquat results in increased activity of MPO protein] (PMID 28090784)
- the compound inhibits the reaction [1-Methyl-4-phenylpyridinium results in increased expression of MPO protein] (PMID 23593274)
- the compound inhibits the reaction [Dextran Sulfate results in increased activity of MPO protein] (PMID 20637373)
- the compound inhibits the reaction [Rotenone results in increased expression of MPO protein] (PMID 23593274)
- the compound inhibits the reaction [Tetradecanoylphorbol Acetate results in increased expression of MPO] (PMID 10381133)
- the compound promotes the reaction [titanium dioxide results in increased expression of MT1 mRNA] (PMID 31298478)
- the compound inhibits the reaction [titanium dioxide results in increased expression of MTMR4 mRNA] (PMID 31298478)
- the compound inhibits the reaction [Dextran Sulfate results in increased expression of MTOR protein] (PMID 26074695)
- the compound inhibits the reaction [Glucose results in increased activity of MTOR protein] (PMID 19765649)
- the compound inhibits the reaction [TNF protein results in decreased phosphorylation of MTOR protein] (PMID 24534773)
- the compound inhibits the reaction [TNF protein results in increased phosphorylation of MTOR protein] (PMID 22069489)
- the compound promotes the reaction [Temozolomide results in decreased phosphorylation of MTOR protein] (PMID 22530672)
- [the compound results in decreased activity of MTOR protein] inhibits the reaction [Tunicamycin results in increased expression of XBP1 mRNA alternative form] (PMID 21321189)
- the compound results in decreased phosphorylation of and results in decreased activity of MTOR protein (PMID 23274061)
- [the compound results in increased activity of SIRT1 protein] which results in decreased activity of MTOR protein (PMID 21321189)
- [[the compound results in increased activity of SIRT1 protein] which results in decreased activity of MTOR protein] which results in decreased phosphorylation of RPS6KB1 protein (PMID 21321189)
- [Sirolimus results in decreased activity of MTOR protein] inhibits the reaction [the compound affects the susceptibility to Lipopolysaccharides] (PMID 22363816)
- [Sirolimus results in decreased activity of MTOR protein] inhibits the reaction [the compound inhibits the reaction [Lipopolysaccharides results in increased abundance of Dinoprostone]] (PMID 22363816)
- [Sirolimus results in decreased activity of MTOR protein] inhibits the reaction [the compound inhibits the reaction [Lipopolysaccharides results in increased abundance of Nitric Oxide]] (PMID 22363816)
- [Sirolimus results in decreased activity of MTOR protein] inhibits the reaction [the compound inhibits the reaction [Lipopolysaccharides results in increased expression of NOS2 mRNA]] (PMID 22363816)
- [Sirolimus results in decreased activity of MTOR protein] inhibits the reaction [the compound inhibits the reaction [Lipopolysaccharides results in increased expression of NOS2 protein]] (PMID 22363816)
- [Sirolimus results in decreased activity of MTOR protein] inhibits the reaction [the compound inhibits the reaction [Lipopolysaccharides results in increased expression of PTGS2 mRNA]] (PMID 22363816)
- [Sirolimus results in decreased activity of MTOR protein] inhibits the reaction [the compound inhibits the reaction [Lipopolysaccharides results in increased expression of PTGS2 protein]] (PMID 22363816)
- [Sirolimus results in decreased activity of MTOR protein] inhibits the reaction [the compound inhibits the reaction [Lipopolysaccharides results in increased expression of RELA mRNA]] (PMID 22363816)
- [Sirolimus results in decreased activity of MTOR protein] inhibits the reaction [the compound inhibits the reaction [Lipopolysaccharides results in increased expression of RELA protein]] (PMID 22363816)
- [Sirolimus results in decreased activity of MTOR protein] inhibits the reaction [the compound inhibits the reaction [Lipopolysaccharides results in increased expression of TNF mRNA]] (PMID 22363816)
- [Sirolimus results in decreased activity of MTOR protein] inhibits the reaction [the compound inhibits the reaction [Lipopolysaccharides results in increased expression of TNF protein]] (PMID 22363816)
- [Sirolimus results in decreased activity of MTOR protein] inhibits the reaction [the compound inhibits the reaction [Lipopolysaccharides results in increased phosphorylation of NFKBIA protein]] (PMID 22363816)
- [Sirolimus results in decreased activity of MTOR protein] which results in decreased susceptibility to the compound (PMID 22363816)
- TSC1 protein affects the reaction [the compound promotes the reaction [Temozolomide results in decreased phosphorylation of MTOR protein]] (PMID 22530672)
- [bisphenol A co-treated with the compound co-treated with Corn Oil] results in increased expression of MTR mRNA (PMID 36432690)
- the compound inhibits the reaction [[sodium arsenate results in increased abundance of Arsenic] which results in increased expression of MTR mRNA] (PMID 37759824)
- the compound inhibits the reaction [OVAL protein results in increased expression of MUC5AC mRNA] (PMID 26549244)
- the compound inhibits the reaction [OVAL protein results in increased expression of MUC5AC protein] (PMID 26549244)
- the compound inhibits the reaction [titanium dioxide results in increased expression of MUG2 mRNA] (PMID 31298478)
- the compound inhibits the reaction [Dietary Fats affects the expression of MUP1 mRNA] (PMID 17086191)
- the compound inhibits the reaction [titanium dioxide results in decreased expression of MUP1 mRNA] (PMID 31298478)
- the compound inhibits the reaction [titanium dioxide results in decreased expression of MUP14 mRNA] (PMID 31298478)
- the compound inhibits the reaction [titanium dioxide results in decreased expression of MUP21 mRNA] (PMID 31298478)
- the compound inhibits the reaction [Dietary Fats affects the expression of MUP3 mRNA] (PMID 17086191)
- the compound inhibits the reaction [titanium dioxide results in decreased expression of MUP3 mRNA] (PMID 31298478)
- the compound inhibits the reaction [titanium dioxide results in decreased expression of MUP5 mRNA] (PMID 31298478)
- the compound inhibits the reaction [titanium dioxide results in decreased expression of MUP9 mRNA] (PMID 31298478)
- SIRT1 protein affects the reaction [the compound results in increased expression of MYH6 mRNA] (PMID 18192211)
- [Cholesterol co-treated with the compound] inhibits the reaction [bisphenol A results in decreased expression of NBN protein] (PMID 33239236)
- the compound inhibits the reaction [lipopolysaccharide, E coli O55-B5 results in decreased expression of NDUFB8 protein] (PMID 24041027)
- tin protoporphyrin IX inhibits the reaction [the compound inhibits the reaction [lipopolysaccharide, E coli O55-B5 results in decreased expression of NDUFB8 protein]] (PMID 24041027)
- tin protoporphyrin IX inhibits the reaction [the compound results in increased expression of NDUFB8 protein] (PMID 24041027)
- SIRT1 protein affects the reaction [the compound results in increased expression of NDUFS8 mRNA] (PMID 34216621)
- STK11 protein affects the reaction [the compound results in increased expression of NDUFS8 mRNA] (PMID 34216621)
- NFE2L2 protein affects the reaction [the compound affects the reaction [Dextran Sulfate affects the expression of TNF protein]] (PMID 30844440)
- NFE2L2 protein affects the reaction [the compound inhibits the reaction [Dextran Sulfate results in increased expression of PTGS2 protein]] (PMID 30844440)
- NFE2L2 protein affects the susceptibility to the compound (PMID 20418481, 30844440)
- [the compound co-treated with 3,4,3',4'-tetrachlorobiphenyl] results in increased expression of NFE2L2 mRNA (PMID 24231106)
- the compound inhibits the reaction [4-hydroxy-2-nonenal results in decreased activity of NFE2L2 protein] (PMID 16322078)
- the compound inhibits the reaction [Dibutyl Phthalate results in decreased expression of NFE2L2 protein] (PMID 33254669)
- the compound inhibits the reaction [Dietary Fats results in decreased expression of NFE2L2 mRNA] (PMID 24812660)
- the compound inhibits the reaction [Dietary Fats results in increased expression of NFE2L2 mRNA] (PMID 27260466)
- the compound inhibits the reaction [Rotenone results in decreased expression of NFE2L2 protein] (PMID 34391968)
- the compound results in increased expression of and results in increased localization of NFE2L2 protein (PMID 21355597)

Compound: Resveratrol (MeSH D000077185)
